Reaction: 2-keto-4-pentenoate (MNXM1364413) + CO2 (MNXM13) = H(+) (MNXM1) + (3Z)-2-oxohex-3-enedioate (MNXM656)
Mass and charge balanced.
Compounds:
- 2-keto-4-pentenoate (MNXM1364413; seedM:cpd27712), C5H5O3, charge -1, SMILES C=CCC(=O)C(=O)[O-]
- CO2 (MNXM13; chebi:16526), CO2, charge 0, SMILES O=C=O
- H(+) (MNXM1; mnx:PROTON), H, charge 1, SMILES [H+]
- (3Z)-2-oxohex-3-enedioate (MNXM656; chebi:64011), C6H4O5, charge -2, SMILES O=C([O-])C/C=C\C(=O)C(=O)[O-]

The same reaction in each source database:
- ModelSEED: H+ + (3Z)-2-oxohex-3-enedioate = CO2 + 2-keto-4-pentenoate

Names: RXN-10382.c

Source identifiers: ModelSEED rxn20892
MetaNetX MNXR175765
